iKS1317 (BioModels BIOMD0000001087): Glyoxylate and dicarboxylate metabolism
Organism: an unnamed organism
29 reactions and 60 genes.
The model assigns no subsystems; reactions are grouped by the KEGG pathway of their KEGG reaction, so a group may be only a fragment of its pathway.

1. hydroxypyruvate isomerase, EC 5.3.1.22
   Hydroxypyruvate <-> 2-Hydroxy-3-oxopropanoate  (cytoplasm)
   Genes: SC2G5.27c

2. tartronate semialdehyde reductase, EC 1.1.1.60
   2-Hydroxy-3-oxopropanoate + H+ + Nicotinamide adenine dinucleotide - reduced <-> (R)-Glycerate + Nicotinamide adenine dinucleotide  (cytoplasm)
   Genes: SC2G5.26c

3. glycerate kinase, EC 2.7.1.31
   ATP + (R)-Glycerate -> 3-Phospho-D-glycerate + ADP + H+  (cytoplasm)
   Genes: SC6G10.18 or SC9C7.02

4. 2-hydroxy-3-oxopropionate reductase, EC 1.1.1.60
   2-Hydroxy-3-oxopropanoate + H+ + Nicotinamide adenine dinucleotide phosphate - reduced -> (R)-Glycerate + Nicotinamide adenine dinucleotide phosphate  (cytoplasm)
   Genes: SC2G5.26c

5. Oxalyl-CoA decarboxylase, EC 4.1.1.8
   H+ + Oxalyl-CoA -> CO2 + Formyl-CoA  (cytoplasm)
   Genes: SCO6584

6. formyltetrahydrofolate deformylase, EC 3.5.1.10
   10-Formyltetrahydrofolate + H2O -> Formate + H+ + 5,6,7,8-Tetrahydrofolate  (cytoplasm)
   Genes: purU

7. formate dehydrogenase, EC 1.17.1.9
   Formate + Nicotinamide adenine dinucleotide -> CO2 + Nicotinamide adenine dinucleotide - reduced  (cytoplasm)
   Genes: SC4B5.11c

8. Glycine Cleavage System, EC 1.4.4.2, 1.8.1.4, 2.1.2.10
   Glycine + Nicotinamide adenine dinucleotide + 5,6,7,8-Tetrahydrofolate -> CO2 + 5,10-Methylenetetrahydrofolate + Nicotinamide adenine dinucleotide - reduced + Ammonium  (cytoplasm)
   Genes: gcvH and SC10A9.20c and gcvT and (SCM1.17c or SCO2180 or SCK13.11)

9. glycine hydroxymethyltransferase, EC 2.1.2.1
   L-Serine + 5,6,7,8-Tetrahydrofolate -> Glycine + H2O + 5,10-Methylenetetrahydrofolate  (cytoplasm)
   Genes: glyA or glyA or SCO5364

10. Glycolaldehyde dehydrogenase, EC 1.2.1.21
   Glycolaldehyde + H2O + Nicotinamide adenine dinucleotide -> Glycolate + 2 H+ + Nicotinamide adenine dinucleotide - reduced  (cytoplasm)
   Genes: SCE65.22

11. Glycolate oxidase, EC 1.1.3.15
   Glycolate + O2 -> Glyoxylate + Hydrogen peroxide  (cytoplasm)
   Genes: SCE19A.25c

12. malate synthase, EC 2.3.3.9
   Acetyl-CoA + Glyoxylate + H2O -> Coenzyme A + H+ + L-Malate  (cytoplasm)
   Genes: SCO0983 or SCO6243

13. malate dehydrogenase, EC 1.1.1.37
   L-Malate + Nicotinamide adenine dinucleotide <-> H+ + Nicotinamide adenine dinucleotide - reduced + Oxaloacetate  (cytoplasm)
   Genes: SCO4827

14. citrate synthase, EC 2.3.3.1
   Acetyl-CoA + H2O + Oxaloacetate -> Citrate + Coenzyme A + H+  (cytoplasm)
   Genes: gltA or SCD10.20 or SCO5831 or SCO5832

15. aconitase (half-reaction A, Citrate hydro-lyase), EC 4.2.1.3
   Citrate <-> cis-Aconitate + H2O  (cytoplasm)
   Genes: SCO5999

16. aconitase (half-reaction B, Isocitrate hydro-lyase), EC 4.2.1.3
   cis-Aconitate + H2O <-> Isocitrate  (cytoplasm)
   Genes: SCO5999

17. Isocitrate lyase, EC 4.1.3.1
   Isocitrate -> Glyoxylate + Succinate  (cytoplasm)
   Genes: SCO0982

18. glyoxalate carboligase, EC 4.1.1.47
   2 Glyoxylate + H+ -> 2-Hydroxy-3-oxopropanoate + CO2  (cytoplasm)
   Genes: SC2G5.22

19. glutamine synthetase, EC 6.3.1.2
   ATP + L-Glutamate + Ammonium -> ADP + L-Glutamine + H+ + Phosphate  (cytoplasm)
   Genes: SCO1613 or SCO2198 or SCO2210 or SCO2241 or SCO6962

20. formamidase, EC 3.5.1.49
   Formamide + H2O -> Formate + Ammonium  (cytoplasm)

21. acetyl-CoA C-acetyltransferase, EC 2.3.1.9
   2 Acetyl-CoA <-> Acetoacetyl-CoA + Coenzyme A  (cytoplasm)
   Genes: SCE25.20 or SCD35.09 or SC8F4.03 or SC5F2A.14 or SC6A5.37

22. methylmalonyl-CoA mutase, EC 5.4.99.2
   Succinyl-CoA <-> (R)-Methylmalonyl-CoA  (cytoplasm)
   Genes: (SCO4800 or SC3D9.01) and (SCO4869 or mutA or SCO4515)

23. methylmalonyl-CoA epimerase, EC 5.1.99.1
   (R)-Methylmalonyl-CoA <-> (S)-Methylmalonyl-CoA  (cytoplasm)
   Genes: SC8F4.02c

24. propionyl-CoA carboxylase, EC 6.4.1.3
   ATP + Bicarbonate + Propanoyl-CoA -> ADP + H+ + (S)-Methylmalonyl-CoA + Phosphate  (cytoplasm)
   Genes: (SCO2776 and SCO2777) or (SCD10.12 and SCD10.13) or ((SCO4921 or SCO6271) and (SCK13.17c and SCO4926))

25. N-Formyl-L-kynurenine amidohydrolase, EC 3.5.1.9
   L-Formylkynurenine + H2O -> L-Kynurenine + Formate + H+  (cytoplasm)
   Genes: SCH10.22c

26. catalase, EC 1.11.1.6
   2 Hydrogen peroxide -> 2 H2O + O2  (cytoplasm)
   Genes: katA or cpeB or (catB and SCC117.02) or SC2G5.25c or SCO7590

27. crotonyl-CoA carboxylase/reductase, EC 1.3.1.85
   Crotonoyl-CoA + CO2 + Nicotinamide adenine dinucleotide phosphate - reduced -> (2S)-ethylmalonyl-CoA + Nicotinamide adenine dinucleotide phosphate  (cytoplasm)
   Genes: SC9C7.09c

28. ethylmalonyl-CoA epimerase, EC 5.1.99.1
   (2S)-ethylmalonyl-CoA <-> (2R)-ethylmalonyl-CoA  (cytoplasm)
   Genes: SC8F4.02c

29. (2R)-ethylmalonyl-CoA CoA-carbonylmutase, EC 5.4.99.63
   (2R)-ethylmalonyl-CoA <-> (2S)-methylsuccinyl-CoA  (cytoplasm)
   Genes: SC9C7.08c